Nialamide
organism not stated, Comparative Toxicogenomics Database, MeSH D009526

Effects on cell and tissue processes:
- Nialamide promotes the reaction [amezinium results in increased regulation of blood pressure], in Blood Vessels (PMID 7197970)
